Pathway figure: Proteins oxidized by extracellular EhCySS control cell signaling and morphology
Paper: Cysteine/cystine redox signaling in cardiovascular disease. Young-Mi Go, et al. Free Radic Biol Med. ;50(4):495-509. PMC3040416, Figure 3
Possible Homo sapiens genes, matched automatically to the figure's text: ATP6V1E1, MYH9, SLC5A3, EEF1G, RPL4, RPS16, EEF1A1, RPS17, RPS4X, MYO1C, ATP1B1, RPL11, AGT, POSTN, DYNC1H1, SDHA, NDUFS1, SPTBN1, MAP2, CKAP4, VCP

Caption: Proteins oxidized by extracellular EhCySS control cell signaling and morphology. Redox ICAT-based mass spectrometry identified endothelial proteins that alter redox state in response to extracelluar EhCySS (supplementary data from the previous study []). Ingenuity Pathway Analysis shows that proteins oxidized by more positive extracellular EhCySS (red) are in networks for cell signaling and cell morphology in association with angiotensin- and retinoic acid-dependent pathways. Protein names of symbols are as follows: AGT, angiotensinogen; ATP1B1, ATPase, Na+/K+ transporting, beta-1 polypeptide; ATP5C1; ATP synthase, H+ transporting, mitochondrial F1 complex, gamma polypeptide 1; ATP5H, ATP synthase, H+ transporting, mitochondrial F0 complex, subunit d; CKAP4, cytoskeleton-associated protein 4; DYNC1H1, dynein, cytoplasmic 1, heavy chain 1; EEF1A1, eukaryotic translation elongation factor 1 alpha 1; EEF1G, eukaryotic translation elongation factor 1 gamma; HNRPA3, heterogeneous nuclear ribonucleoprotein A3; MAP2, microtubule-associated protein 2; MYH9, myosin, heavy chain 9, non-muscle; MYO1C, myosin IC; NDUFS1, NADH dehydrogenase (ubiquinone) Fe-S protein 1; POSTN, periostin, osteoblast specific factor; RPL4, ribosomal protein L4; RPS16, ribosomal protein S16; SDHA, succinate dehydrogenase complex, subunit A; SLC5A3, solute carrier family 5, member 3; VCP, valosin-containing protein.
